Putative type II secretion system protein H (gspH, b3329, UniProt P41443)

Organism: Escherichia coli K-12 MG1655
General function: protein secretion by the type II secretion system
Specific function: Involved in a type II secretion system (T2SS, formerly general secretion pathway, GSP) for the export of proteins.

Pathways
Operon: General Secretory pathway (PW000992)

Gene Ontology
Function: protein secretion by the type II secretion system; protein transporter activity; type II protein secretion system complex